A KEGG ortholog group

Functional classification
* KEGG Orthology (KO) > Not Included in Pathway or Brite > Unclassified: metabolism > Enzymes with EC numbers

The ortholog described above: cyclic di-GMP phosphodiesterase
KEGG ortholog K25135
EC: 3.1.4.-

Genes in model organisms
* Pseudomonas aeruginosa PAO1: PA4108

Cross-references
* COG: COG2206

References
* Stelitano V et al. C-di-GMP hydrolysis by Pseudomonas aeruginosa HD-GYP phosphodiesterases: analysis of the reaction mechanism and novel roles for pGpG. PLoS One 8:e74920 (2013) PMID:24066157
